FGFR2
Type: protein
Organism: Homo sapiens
Identifier: P21802
Protein name: Fibroblast growth factor receptor 2

Curated causal relations that act on it:
1. FGF1 (Fibroblast growth factor 1) up-regulates FGFR2 by binding.
  Evidence (PMID 10618369; Homo sapiens): We have crystallized a complex between human FGF1 and a two-domain extracellular fragment of human FGFR2.
2. FGF10 (Fibroblast growth factor 10) up-regulates FGFR2 by binding.
  Evidence (PMID 9582367; Homo sapiens): Rfgf-10 bound the kgfr with high affinity comparable to that of kgf
  Evidence (PMID 8663044; Homo sapiens): Fgf3, fgf7, fgf10 and fgf22 are ligands that activate fgfr2b.
3. FGF17 (Fibroblast growth factor 17) up-regulates FGFR2 by binding.
  Evidence (PMID 8663044; Homo sapiens): Fgfs bind and activate high-affinity receptor tyrosine kinases. The cloning of fgf receptors (fgfrs) has identified four distinct genes
4. FGF18 (Fibroblast growth factor 18) up-regulates FGFR2 by binding.
  Evidence (PMID 8663044; Homo sapiens): Fgfs bind and activate high-affinity receptor tyrosine kinases. The cloning of fgf receptors (fgfrs) has identified four distinct genes
5. FGF2 (Fibroblast growth factor 2) up-regulates FGFR2 by binding.
  Evidence (PMID 11390973; Homo sapiens): we determined the crystal structures of these two FGFR2 mutants in complex with fibroblast growth factor 2 (FGF2).These structures demonstrate that both mutations introduce additional interactions between FGFR2 and FGF2, thereby augmenting FGFR2-FGF2 affinity.
  Evidence (PMID 7687739; Rattus norvegicus, prostate gland cancer cell): The FGF-R2(IIIb) isoform displays high affinity for stromal cell-derived FGF-7, whereas the FGF-R2(IIIc) isoform does not recognize FGF-7 but has high affinity for the FGF-2 member of the FGF ligand family
6. FGF3 (Fibroblast growth factor 3) up-regulates FGFR2 by binding.
  Evidence (PMID 8663044; Homo sapiens): Using fgf 1 as an internal standard we have determined the relative activity of all the other members of the fgf family. These data should serve as a biochemical foundation for determining developmental, physiological, and pathophysiological processes that involve fgf signaling pathways
7. FGF4 (Fibroblast growth factor 4) up-regulates FGFR2 by binding.
  Evidence (PMID 8663044; Homo sapiens): The nine known fgf ligands and the four signaling fgf receptors (and their alternatively spliced variants) are expressed in specific spatial and temporal patterns. The activity of this signaling pathway is regulated by ligand binding specificity, heparan sulfate proteoglycans, and the differential signaling capacity of individual fgf receptors.
8. FGF5 (Fibroblast growth factor 5) up-regulates FGFR2 by binding.
  Evidence (PMID 8386828; Homo sapiens): Fgf-5 can bind and induce autophosphorylation of human fgf receptors (fgfr) 1 and 2
9. FGF6 (Fibroblast growth factor 6) up-regulates FGFR2 by binding.
  Evidence (PMID 8663044; Homo sapiens): The nine known fgf ligands and the four signaling fgf receptors (and their alternatively spliced variants) are expressed in specific spatial and temporal patterns. The activity of this signaling pathway is regulated by ligand binding specificity, heparan sulfate proteoglycans, and the differential signaling capacity of individual fgf receptors.
10. SDC4 (Syndecan-4) up-regulates the activity of FGFR2 by binding.
  Evidence (PMID 23970415; Homo sapiens): Syndecan-4, a ubiquitous cell surface proteoglycan, mediates numerous cellular processes through signaling pathways that affect cellular proliferation, migration, mechanotransduction and endocytosis. These effects are achieved through syndecan-4 functioning as both a co-receptor for the fibroblast growth factor receptors (FGFR1-FGFR4) and its ability to independently activate signaling pathways upon ligand binding. As an FGFR co-receptor, syndecan-4 strengthens the duration and intensity of downstream signaling upon ligand binding
11. FGFR2 (Fibroblast growth factor receptor 2) up-regulates the activity of FGFR2 by phosphorylation at Tyr769 (TLTTNEEyLDLSQPL).
  Evidence (PMID 15629145; Homo sapiens, HeLa cell): Our data also show that tyrosine 769 is not involved in the regulation of the endocytic process of KGFR.Following ligand binding, KGFR is rapidly autophosphorylated on specific tyrosine residues
12. PRKCE (Protein kinase C epsilon type) up-regulates FGFR2 by phosphorylation at Ser782 (PLEQYSPsYPDTRSS).
  Evidence (PMID 23564461; Homo sapiens, neuron): Phosphorylation of serine 779 in fibroblast growth factor receptor 1 and 2 by protein kinase c(epsilon) regulates ras/mitogen-activated protein kinase signaling and neuronal differentiation
13. 2-Hydroxy-3-[N-[4-[methyl-[2-(4-methylpiperazin-1-yl)acetyl]amino]phenyl]-C-phenylcarbonimidoyl]-1H-indole-6-carboxylic acid (chemical) down-regulates the activity of FGFR2 by chemical inhibition.
  Evidence (PMID 22037378; in vitro): Our data set represents the most detailed comprehensive assessment of the reactivity of known and clinical kinase inhibitors across the kinome published to date.   The data also show that for at least 15 of the 27 kinases that are the primary, intended targets for the compounds tested and that are represented in the assay panel, selective inhibitors, as assessed by both absolute selectivity across the kinome and selectivity relative to the primary target, are among the 72 tested here.
14. BGJ-398 (chemical) down-regulates FGFR2 by chemical inhibition.
  Evidence (Other; Homo sapiens; Selleck)
15. Brivanib alaninate (chemical) down-regulates FGFR2 by chemical inhibition.
  Evidence (Other; Homo sapiens; Selleck)
16. nintedanib (chemical) down-regulates the activity of FGFR2 by chemical inhibition.
  Evidence (PMID 18559524; in vitro): In this report, we describe the preclinical profile of BIBF 1120, a combined VEGFR, FGFR, and PDGFR inhibitor currently entering phase III clinical studies in non–small cell lung carcinoma and other cancers.
17. ponatinib (chemical) down-regulates the activity of FGFR2 by chemical inhibition.
  Evidence (PMID 23468082; Homo sapiens): Ponatinib is an oral multitargeted kinase inhibitor that potently inhibits all 4 members of the FGFR family.
18. regorafenib (chemical) down-regulates the activity of FGFR2 by chemical inhibition.
  Evidence (PMID 26254357; Homo sapiens): A novel multi-kinase inhibitor, regorafenib (Figure 1), inhibits vascular endothelial growth factor receptor (VEGFR) 1, VEGFR2, and VEGFR3, that play key roles in angiogenesis, and fibroblast growth factor receptor (FGFR) 1, platelet-derived growth factor receptor-β (PDGFR-β), tyrosine kinase with immunoglobulin and epidermal growth factor homology domain 2 (TIE2) and the mutant oncogenic kinase KIT, RET, B-RAF
19. ADAM9 (Disintegrin and metalloproteinase domain-containing protein 9) destabilizes FGFR2 by cleavage.
  Evidence (PMID 22632802; Homo sapiens, HEK-293 cell): Truncated FGFR2 was observed in cells transfected with wild-type ADAM9, but not in those with inactive mutant ADAM9 (Figure 5E). In line with this, cells transfected with wild-type ADAM9 showed reduced pErK1/2 in response to FGF2 as compared to controls or cells expressing mutant ADAM9. Here we show that MT1-MMP forms a complex with FGFR2 and ADAM9 in osteoblasts and proteolytically inactivates ADAM9, hence protecting FGFR2 from ADAM9-mediated ectodomain shedding on the cell surface.
20. PTPN11 (Tyrosine-protein phosphatase non-receptor type 11) down-regulates the activity of FGFR2 by dephosphorylation.
  Evidence (PMID 23420874; Homo sapiens): In forming this heterotetrameric complex Grb2 inhibits both the dephosphorylation of FGFR2 by Shp2 and the phosphorylation of Shp2 by FGFR2 (XREF_FIG, respectively). Knockdown of Grb2 elevates Shp2 phosphorylation (XREF_FIG), strongly suggesting that the inability of Shp2 to interact directly with the receptor in the presence of Grb2 prevents FGFR2 kinase activity toward Shp2.
21. NANOGP8 (Homeobox protein NANOGP8) represses the expression of FGFR2 by transcriptional regulation (indirect).
  Evidence (PMID 23839044; Bluetongue virus (serotype 10 / American isolate), keratinocyte): Constitutive NanogP8 overexpression in adult L1 mice reduced CD34+α6+ and Lrig-1+ bulge stem cells, impaired keratinocyte migration, and repressed the expression of many stem cell-associated genes, including Bmp5, Fgfr2, Jmjd1a, and Jun.